Organism: Homo sapiens
EC: 2.1.1.-
General function: Translation, ribosomal structure and biogenesis
Specific function: May have S-adenosyl-L-methionine-dependent methyl- transferase activity (Potential)
Domains: Nol1_Nop2_Fmu (PF01189)

## Associated metabolites
S-Adenosylmethionine; 5-Formylcytosine

## References
PMID 14702039, PMID 15489334

Protein: Putative methyltransferase NSUN3 (gene NSUN3, UniProt Q9H649, HMDBP09025, locus 3q11.1); also called NOL1/NOP2/Sun domain family member 3